MNXR116890: reaction in the MetaNetX namespace

Reaction: a sphingoid 1-phosphate = phosphoethanolamine + an aldehyde
Not balanced or not checked.
Compounds:
- a sphingoid 1-phosphate (MNXM12950; chebi:76941), C3H8NO5P*, charge -1, SMILES [*][C@@H](O)[C@@H]([NH3+])COP(=O)([O-])[O-]
- phosphoethanolamine (MNXM187; chebi:58190), C2H7NO4P, charge -1, SMILES [NH3+]CCOP(=O)([O-])[O-]
- an aldehyde (MNXM277; chebi:17478), CHO*, charge 0, SMILES [*]C=O

The same reaction in each source database:
- MetaCyc RXN-11377: a sphingoid 1-phosphate => O-phosphoethanolamine + an aldehyde
